A KEGG ortholog group

## Pathways
Pathogenic Escherichia coli infection (map05130)

## Networks
Pathogenic Escherichia coli (nt06180)
TNF signaling (nt06516)
Escherichia NleC to TNF-NFKB signaling pathway (N00929)

## Functional classification
KEGG Orthology (KO) > Brite Hierarchies > Protein families: metabolism > Peptidases and inhibitors
Peptidases and inhibitors > Metallo peptidases > Family M85

Name of this ortholog: T3SS secreted effector NleC
KEGG ortholog K23655
Symbol: nleC

## References
Yen H et al. NleC, a type III secretion protease, compromises NF-kappaB activation by targeting p65/RelA. PLoS Pathog 6:e1001231 (2010) doi:10.1371/journal.ppat.1001231
